Pathway figure: Pathway and carbon flux from glycerol to L-phenylalanine
Paper: Improvement of L-phenylalanine production from glycerol by recombinant Escherichia coli strains: The role of extra copies of glpK, glpX, and tktA genes. Katrin Gottlieb, et al. Microb Cell Fact. 2014;13:96-96. PMC4227036, F1
Automatic matches of the figure's words to Homo sapiens gene names (unchecked): PAEP, WDTC1

Caption: Pathway and carbon flux from glycerol to L-phenylalanine. Scheme of carbon flux to L-Phe based on glycerol. Broken arrows indicate an incomplete presentation of the metabolic pathway. The reactions catalyzed by glycerol kinase (GlpK) transketolase (TktA) and fructose-1,6-bisphosphatase (GlpX) are highlighted in bold. Numerics indicate the numbers of molecules from the aforementioned compounds. Based on 1000 molecules of glycerol, 298.7 molecules of L-Phe can be formed.
